hsa-miR-7-5p
Homo sapiens, DIANA-TarBase

Experimentally supported targets (338):
SNX13, IDH2, AAMDC, ANKFY1, ANKRD10, PALM2AKAP2, SMCHD1, RBSN, ZSWIM8, VIRMA, ABCD3, PPARA, SLC38A2, PRKAR1A, KIF1B, TADA2B, SERPINA4, KLHL8, LPP, MYH9, PFN2, KLF6, ANKRD12, ADPRS, ZNF217,
CWC22, UBTD2, CCT4, HECTD4, PAIP1, BCL2, MAP3K21, CXCL12, ARFGEF2, LRRC58, DGKH, MLLT6, SPATA2, SUSD6, PDZD8, MIDN, CTSB, STMP1, CAV1, PRXL2A, ADNP, UBAP1, SRPRA, TRAF4, MATR3,
ZBTB37, RAB11FIP4, DAZAP1, FBN2, KIF5B, ACTL6A, WNK1, XIAP, CCDC28A, TSLIG2, LPCAT3, SMURF2, TMBIM6, GNAI3, SNX9, FBXL7, DCAF12, WDR82, LITAF, NME6, ACSL4, SURF4, ATP9A, ZEB1, SIRT1,
SEMA4C, ATP11B, BAZ1B, SLC23A2, TUSC3, PPP1R12C, FCHSD2, G3BP2, GIGYF2, ZNFX1, TGOLN2, SF3B1, FOS, CTTNBP2NL, TCF12, NRBP1, TRAM2, COL5A2, KPNA1, SQSTM1, PIGH, ZBTB22, HIVEP1, ANXA11, AHCYL1,
ZNF264, WDFY1, SDHB, IST1, SGK3, IKZF2, UBE2Z, RSPRY1, PLOD2, RAF1, SEC23IP, SZRD1, ZC3H8, AGPS, DPYSL3, B4GALT6, CEMIP, GCLM, CRIM1, PLEC, CCDC43, DLC1, SERINC2, WARS2, NFIC,
HSPBP1, SP140L, EIF4G1, PICK1, IRAK4, PRKCSH, CALM3, TPM3, FGF2, PRKCA, REL, LBH, SRPK1, NUCKS1, CSDE1, USP10, BTBD7, DCAF7, SLC30A6, CNNM4, FTL, CHST9, TEFM, CLINT1, SIRT5,
TM9SF3, PRPF8, HSP90B1, BMF, MAP3K2, NSD1, RRAS2, DDIT4, EIF2AK4, ZNF41, PHB1, CHGB, VTCN1, ZXDB, POLDIP3, FMC1-LUC7L2, FSTL1, ZFYVE26, RTN4, BMPR2, FEM1B, BET1, TRIM4, S100A6, DAPK1,
HBP1, SDE2, HLA-DPA1, MTF1, PSMB7, KIAA1958, WBP2, PICALM, CBL, PDK1, CD47, AHNAK, PLBD2, BAG4, USP22, SLC44A1, TMEM232, USP9X, FBXW7, PDXDC1, ZBTB4, STAT3, HELZ, MLLT3, H2AZ2,
UBR4, CDS2, ESRP1, MAPK7, FN1, LATS1, PTK2, DHCR7, LARP4, KANSL1, ATM, MRPL37, LARP1, TRMT10C, CRY2, AVL9, EP300, HLCS, ST6GALNAC4, IDE, OGT, ZDHHC17, SYVN1, SYNE1, LRRC8A,
POLR2K, OTUD4, MAPK6, B4GALT5, RARS1, BRMS1L, PI4KA, UBE2D4, MYO5B, ZNF652, TRIM44, GREM1, TULP4, PRKAB1, EP400, SLC4A7, COPZ1, AMOTL1, SMARCD1, CNPPD1, SSR3, NFIA, NBEAL2, SPTY2D1, SLC67A2,
ZC3H12C, ALDOC, COL6A1, TMF1, SOCS4, RPL37A, SEC23A, CNN3, TMEM97, FDPS, FAM222B, CD63, ZNF484, TNC, PEX11B, EPAS1, SLC39A14, SLC5A3, RIF1, BICRAL, PRKCE, GOLGB1, PQBP1, NOC3L, CCND1,
FASN, QPCTL, CTDSPL, ZNF275, HYCC2, REPIN1, WASF2, RPL15, HIPK2, EIF4G2, KIAA2013, MKLN1, MRFAP1L1, CKAP4, AP3D1, NUP155, HOMER1, PCNX1, TTC39A, PRDM2, ZNF549, ARL6IP1, EXOSC2, ATRN, SETD5,
LPXN, JCAD, HIBCH, CHORDC1, MYO1C, BICRA, SNX1, PAPOLA, NUMB, CALU, TUBB2A, OSBP, DSG2, ZNF281, H2BC10, LRRC8B, MMP3, FNBP1, LNPK, UBE2QL1, TNRC6A, MELK, TCERG1, SERTAD2, ARPC2,
IPO13, XRCC2, ZBTB38, PSD3, MTCL3, TMEM87A, ATP2C1, OSBPL9, POLE4, ATIC, TLNRD1, SPRYD7, CHP1
